Organism: Saccharomyces cerevisiae S288c
Source: YEASTRACT+
Targets: 2 genes: 0 with DNA binding evidence, 2 with expression evidence, 0 with both
Sign: positive means that the factor raises the gene's expression

Northern blot - wt vs TF mutant (indirect evidence; Martens 2005, PMID 16291644). Strain S288C. Condition: YPD. Genes negatively regulated (1):
SER3

RT-PCR - wt vs. TF mutant (indirect evidence; Chow 2019, PMID 30842272). Strain S1278b. Condition: YEP-Gal (2% agar), 24h. Genes positively regulated (1):
SUC2

Regulon: SPT8 regulon
Systematic name: YLR055C
Product: SAGA complex subunit SPT8
